2 reactions in ModelSEED biochemistry, ordered through shared intermediates.

1. H+ + Prephenate => H2O + CO2 + Phenylpyruvate
  prephenate hydro-lyase (decarboxylating; phenylpyruvate-forming), rxn01000; EC 4.2.1.51, 4.2.1.91
2. L-Phenylalanine + p-hydroxyphenylpyruvate <=> L-Tyrosine + Phenylpyruvate
  Aminotransferase, rxn11201; EC 2.6.1.57; dG'0 -0.1 +/- 0.8 kcal/mol (eQuilibrator)

Name of this MetaCyc pathway: L-phenylalanine biosynthesis III (cytosolic, plants)
Classes: L-phenylalanine Biosynthesis; Proteinogenic Amino Acid Biosynthesis; Amino Acid Biosynthesis